MNXR163262: reaction in the MetaNetX namespace

Reaction: Fe(3+) [side 1] + ATP [side 2] + 0.0005 a mycobactin [side 2] + 0.0005 Mycobactin S [side 2] + H2O [side 2] = Fe(3+) [side 2] + ADP [side 2] + phosphate [side 2]
Not balanced or not checked. Transport between compartments.
Compounds:
- Fe(3+) (MNXM1370984; chebi:29034), Fe, charge 3, SMILES [Fe+3]
- ATP (MNXM3; chebi:30616), C10H12N5O13P3, charge -4, SMILES NC1=NC=NC2=C1N=CN2[C@@H]1O[C@H](COP(=O)([O-])OP(=O)([O-])OP(=O)([O-])[O-])[C@@H](O)[C@H]1O
- a mycobactin (MNXM62700; metacycM:CPD-18345), C38H56N5O10*, charge 0, SMILES [*]CCCCCCCCCC/C=C/C(=O)N(O)CCCCC(NC(=O)C1COC(C2=CC=CC=C2O)=N1)C(=O)OCCC(=O)NC1CCCCN(O)C1=O
- Mycobactin S (MNXM741407; biggM:mcbts)
- H2O (WATER; mnx:WATER), H2O, charge 0, SMILES [H]O[H]
- ADP (MNXM40333; chebi:456216), C10H12N5O10P2, charge -3, SMILES NC1=NC=NC2=C1N=CN2[C@@H]1O[C@H](COP(=O)([O-])OP(=O)([O-])[O-])[C@@H](O)[C@H]1O
- phosphate (MNXM9; chebi:43474), HO4P, charge -2, SMILES [H]OP(=O)([O-])[O-]

The same reaction in each source database:
- BiGG VIUB: ADP C10H12N5O10P2 [cytosol] + Iron (Fe3+) [cytosol] + Phosphate [cytosol] = ATP C10H12N5O13P3 [cytosol] + H2O H2O [cytosol] + Iron (Fe3+) [extracellular] + 0.0005 Mycobactin T [cytosol] + 0.0005 Mycobactin S [cytosol]
